Ortholog: D-sorbitol/glycerol dehydrogenase (acceptor) small subunit
KEGG ortholog K28751
Symbol: sldB
EC: 1.1.99.21, 1.1.99.22

Reactions catalysed:
D-Sorbitol + FAD <=> FADH2 + L-Sorbose (R02925)

Pathways:
Fructose and mannose metabolism (map00051)
Glycerolipid metabolism (map00561)
Biosynthesis of secondary metabolites (map01110)
